OptFlux repository model iSO783: Reactions with no subsystem
Organism: Shewanella oneidensis MR-1
5 reactions and 21 genes.

1. ATP maintenance requirment (ATPM), EC 3.6.1.15
   ATP + H2O => ADP + H + Phosphate  (cytosol)

2. DNA replication Shewanella Oneidensis (DNASYN_Son)
   100 ATP + 27 dATP + 23 dCTP + 23 dGTP + 27 dTTP + 100 H2O => 100 ADP + DNA Shewanella oneidensis MR 1 + 100 H + 100 Phosphate + 100 Diphosphate  (cytosol)

3. S oneidensis biomass demand (SO_BiomassMacro_DM_noATP2)
   6.9e-05 1 2 Diacyl sn glycerol 3 phosphate [cytosol] + 0.123001 1 2 Diacylglycerol [cytosol] + 0.05 5 Methyltetrahydrofolate [cytosol] + 5e-05 Acetyl CoA [cytosol] + 0.010152 acyl glycerophosphoethanolamine [cytosol] + 0.000421 acyl glycerophosphoglycerol [cytosol] + 0.001 AMP [cytosol] + 6e-06 CoA [cytosol] + 0.001608 DNA Shewanella oneidensis MR 1 [cytosol] + 5e-05 FAD [cytosol] + 0.472431 glycogen [cytosol] + 0.01114 lps S oneidensis MR 1 [cytosol] + 0.00215 NAD+ [cytosol] + 5e-05 Nicotinamide adenine dinucleotide reduced [cytosol] + 0.00013 NADP+ [cytosol] + 0.0004 Nicotinamide adenine dinucleotide phosphate reduced [cytosol] + 0.069393 Phosphatidylethanolamine [cytosol] + 0.020076 Phosphatidylglycerol [cytosol] + 0.000487 protein for shewanella MR 1 aerobic growth [cytosol] + 0.035 Putrescine [cytosol] + 0.002818 RNA Shewanella oneidensis MR 1 [cytosol] + 0.007 Spermidine [cytosol] + 3e-06 Succinyl CoA [cytosol] + 0.003 UDPglucose [cytosol] + 0.027781 Peptidoglycan subunit crosslinked [extra_organism] =>

4. Protein Synthesis S oneidensis (PROTSYN_Son_aerobic)
   1083 L Alanyl tRNA Ala + 449 L Arginyl tRNA Arg + 507 L Asparaginyl tRNA Asn + 660 L Aspartyl tRNA Asp + 107 L Cysteinyl tRNA Cys + 524 L Glutaminyl tRNA Gln + 612 L Glutamyl tRNA Glu + 934 Glycyl tRNA Gly + 19944 GTP + 19974 H2O + 177 L Histidyl tRNA His + 506 L Isoleucyl tRNA Ile + 777 L Leucyl tRNA Leu + 505 L Lysine tRNA Lys + 257 L Methionyl tRNA Met + 330 L Phenylalanyl tRNA Phe + 436 L Prolyl tRNA Pro + 598 L Seryl tRNA Ser + 566 L Threonyl tRNA Thr + 125 L Tryptophanyl tRNA Trp + 253 L Tyrosyl tRNA Tyr + 596 L Valyl tRNA Val => 19944 GDP + 29946 H + 19944 Phosphate + protein for shewanella MR 1 aerobic growth + 1083 tRNA Ala HOX + 449 tRNA Arg HOX + 507 tRNA Asn HOX + 660 tRNA Asp HOX + 107 tRNA Cys HOX + 524 tRNA Gln HOX + 612 tRNA Glu HOX + 934 tRNA Gly HOX + 177 tRNA His HOX + 506 tRNA Ile HOX + 777 tRNA Leu HOX + 505 tRNA Lys HOX + 257 tRNA Met HOX + 330 tRNA Phe HOX + 436 tRNA Pro HOX + 598 tRNA Ser HOX + 566 tRNA Thr HOX + 125 tRNA Trp HOX + 253 tRNA Tyr HOX + 596 tRNA Val HOX  (cytosol)
   Genes: SO0228 and SO2328 and SO1630 and (SO0231 and SO0236 and SO0238 and SO0243 and SO0252 and SO2112 and SO2302 and SO2780 and SO3652 and SO4120 and SO4246) and (SO0230 and SO0235 and SO0245 and SO0248 and SO0255 and SO1357) and SO1632

5. RNA replication Shewanella oneidensis (RNASYN_Son)
   127 ATP + 23 CTP + 23 GTP + 100 H2O + 27 UTP => 100 ADP + 100 H + 100 Phosphate + 100 Diphosphate + RNA Shewanella oneidensis MR 1  (cytosol)

Genes: SO0228, SO2328, SO1630, SO0231, SO0236, SO0238, SO0243, SO0252, SO2112, SO2302, SO2780, SO3652, SO4120, SO4246, SO0230, SO0235, SO0245, SO0248, SO0255, SO1357, SO1632